MNXR137286: Inositol phosphosphingolipids phospholipase C

Reaction: 1-phosphatidyl-P-myo-inositol (MNXM13944) + Ceramide II (MNXM729911) = 1,2-Diacyl-sn-glycerol (MNXM738571) + inositol-phosphoryl-P-ceramide (MNXM7448)
Not balanced or not checked.

The same reaction in each source database:
- ModelSEED rxn13016 (Inositol phosphosphingolipids phospholipase C; ISC1_2_2): 1,2-Diacyl-sn-glycerol + inositol-phosphoryl-P-ceramide = Ceramide II + 1-phosphatidyl-P-myo-inositol
